(6R)-6-beta-hydroxy-1,4,5,6-tetrahydronicotinamide-adenine dinucleotide (cpd26514) in ModelSEED biochemistry

formula C21H29N7O15P2, charge -2, mass 683.0; SMILES NC(=O)C1=CN([C@@H]2O[C@H](COP(=O)([O-])OP(=O)([O-])OC[C@H]3O[C@@H](n4cnc5c(N)ncnc54)[C@H](O)[C@@H]3O)[C@@H](O)[C@H]2O)[C@H](O)CC1; InChIKey IDBZKGQRLBFUFQ-MTKBYBFRSA-L

Synonyms: (6R)-6beta-Hydroxy-1,4,5,6-tetrahydronicotinamide-adenine dinucleotide; (6R)-NADHX; (R)-NADHX; (R)-NADH-hydrate

KEGG C20482; MetaCyc CPD0-2472; ChEBI 64075

Consumed in:
- (6R)-6-beta-hydroxy-1,4,5,6-tetrahydronicotinamide-adenine dinucleotide <=> (6S)-6-beta-Hydroxy-1,4,5,6-tetrahydronicotinamide-adenine dinucleotide (rxn23155, EC 5.1.99.-, 5.1.99.6)
- (6R)-6-beta-hydroxy-1,4,5,6-tetrahydronicotinamide-adenine dinucleotide => H2O + NADH (rxn23157)